Relevance of metabolites in the initiation and progression of colorectal cancer Primary bile acids can undergo enzymatic cleavage by gut microbiota, particularly anaerobic colonic microbes, to form secondary bile acids
Biological and Clinical Characteristics of Proximal Colon Cancer: Far from Its Anatomical Subsite. Qing Yang, et al. Int J Med Sci. 2024;21(10). PMC11302569, F4

Relevance of metabolites in the initiation and progression of colorectal cancer Primary bile acids can undergo enzymatic cleavage by gut microbiota, particularly anaerobic colonic microbes, to form secondary bile acids. These secondary bile acids are subsequently passively reabsorbed into epithelial cells where they can induce an increase in reactive oxygen species (ROS) and reactive nitrogen species (RNS), leading to DNA damage in colonic epithelial cells and promoting the initiation of CRC. CRC cells respond by upregulating endogenous lipogenesis and cholesterol synthesis to support their proliferation, including activation of β-oxidation of endogenous lipids and cellular respiration91. These metabolic alterations activate fatty acid synthetase (FASN) through the mTOR pathway, enabling saturated fatty acids (SFA) incorporation into the cancer cell phospholipid membrane, thereby reducing susceptibility to free radicals and therapeutic drugs. This tumorigenic process may facilitate tumorigenesis and metastasis
